Pathway figure: DNA damage-triggered activation of SAPK/JNK at late times following cisplatin treatment
Paper: Late Activation of Stress-activated Protein Kinases/c-Jun N-terminal Kinases Triggered by Cisplatin-induced DNA Damage in Repair-defective Cells. Lars Helbig, et al. J Biol Chem. 2011 Apr 15;286(15):12991-13001. PMC3075645, F8
Text mining of the figure suggests these Homo sapiens genes: RHO, XPA, ATR, ATM, XPC, BRCA2
Text mining of the figure suggests these Mus musculus genes: Rho, Pt, Xpa, Atr, Atm, Xpc, Brca2

Caption: Model of DNA damage-triggered activation of SAPK/JNK at late times following cisplatin treatment. Apart from DNA damage-independent mechanisms that can cause an early activation of SAPK/JNK after cisplatin treatment, cisplatin-induced DNA damage is also able to trigger signaling to SAPK/JNK at late times (i.e. 16–24 h) after drug exposure. Late SAPK/JNK activation is pronounced in TC-NER- (i.e. CSB- and XPA-) and DNA-PKcs-defective cells. It is mitigated under the condition of XPC, ERCC1, and BRCA2 deficiency, indicating that these repair factors have additional functions as part of a signaling complex. Transcription blockage and DSBs are not sufficient for stimulating SAPK/JNK activity. The response appears to be specific for platinum compounds. Replication-associated ATR-regulated mechanisms are likely involved in signaling to SAPK/JNK triggered by cisplatin-induced DNA lesions. Furthermore, Rho GTPases (Rho) and tyrosine kinases (i.e. EGFR and c-Abl) seem to have a permissive function. Bearing in mind that c-Abl tyrosine kinase is activated by genotoxins, including cisplatin (), is regulated in an ATM-dependent manner (, ), and furthermore regulates MEK kinase 1 (), this kinase is a rational candidate to converge the DNA damage response with the SAPK/JNK pathway. Late activation of SAPK/JNK by cisplatin is suggested to promote survival. c-Abli, inhibitor of the c-Abl tyrosine kinase; GFR, growth factor receptor; PI3Ki, phosphatidylinositol 3-kinase-related kinase inhibitors (i.e. wortmannin and Ku55933); Rho, Ras-homologous GTPases; RTK, receptor tyrosine kinases; TKi, tyrosine kinase inhibitors (i.e. Iressa and c-Abl inhibitor); JNKi, JNK inhibitor type II; Pol, polymerase; Pt, platinum.
